Regulon: ylbO regulon
Species: Bacillus subtilis subsp. subtilis str. 168
Database: Abasy Atlas
Regulator gene: BSU15090, DNA-binding regulator

Activated targets (10):
- spoVIF (BSU11810), sporulation-specific transcription factor SpoVIF: weak evidence
- cgeA (BSU19780), spore maturation protein CgeA: weak evidence
- cgeB (BSU19790), spore maturation protein CgeB: weak evidence
- cotZ (BSU11740), spore coat protein Z: weak evidence
- cotX (BSU11760), spore coat protein X: weak evidence
- cotY (BSU11750), spore coat protein Y: weak evidence
- cotG (BSU36070), spore coat protein G: weak evidence
- cotB (BSU36050), spore coat protein B: weak evidence
- ywrJ (BSU36040), hypothetical protein: weak evidence
- cotH (BSU36060), inner spore coat protein H: weak evidence

Repressed targets (1):
- ynzH (BSU17670), spore coat protein: weak evidence
